Postulated mechanism of neuroprotection against endogenous reactive oxygen species-mediated oxidative stress and damage by glucose-6-phosphate dehydrogenase
Brain Glucose-6-phosphate Dehydrogenase Protects against Endogenous Oxidative DNA Damage and Neurodegeneration in Aged Mice. Winnie Jeng, et al. ACS Chem Neurosci. 2013 Jul 17;4(7):1123-1132. PMC3715834, F1

Postulated mechanism of neuroprotection against endogenous reactive oxygen species-mediated oxidative stress and damage by glucose-6-phosphate dehydrogenase. The formation of reactive oxygen species (ROS), including superoxide (O2•–), hydrogen peroxide (H2O2) and hydroxyl radicals (HO•), occurs via numerous physiological processes and is enhanced by some xenobiotics. Glucose-6-phosphate dehydrogenase (G6PD), a cytoplasmic enzyme, catalyzes the first step in the hexose monophosphate shunt, also known as the pentose phosphate pathway. The end product of this pathway, ribose-5-phosphate, is required for nucleic acid synthesis, and hence is essential for cell growth. During the conversion of glucose-6-phosphate to 6-phosphogluconate, G6PD generates reduced nicotinamide adenine dinucleotide phosphate (NADPH), essential for catalase stability, many reductive biosynthetic pathways including cholesterol and fatty acid synthesis, and the regeneration of glutathione (GSH) from its oxidized form, glutathione disulfide (GSSG). Catalase and GSH (via GSH peroxidase) are essential for the elimination of H2O2, which, if not detoxified, can alter signal transduction pathways and/or, directly or indirectly via HO• formation, oxidatively damages cellular macromolecules (DNA, protein, lipid), thereby adversely affecting cellular function. G6PD protects the developing embryo from the pathological effects of endogenous oxidative stress, as well as from xenobiotic-enhanced ROS formation and teratogenesis, and may similarly protect the brain from the neurodegenerative consequences of endogenous ROS-mediated macromolecular damage that accumulates during aging.

Automatic matches of the figure's words to Homo sapiens gene names (unchecked): G6PD
